Organism: Homo sapiens

Complexes listed under this subunit:
[this subunit] x2 [PDB; PDB:3hil, PDB:2k1l, PDB:2k1k]

Subunit: EPHA1